Reaction: H(+) (MNXM1) + formate (MNXM39) + hexane (MNXM56425) = heptanal (MNXM8711) + H2O (WATER)
Mass and charge balanced.
Compounds:
- H(+) (MNXM1; mnx:PROTON), H, charge 1, SMILES [H+]
- formate (MNXM39; chebi:15740), CHO2, charge -1, SMILES [H]C(=O)[O-]
- hexane (MNXM56425; chebi:29021), C6H14, charge 0, SMILES CCCCCC
- heptanal (MNXM8711; chebi:34787), C7H14O, charge 0, SMILES CCCCCCC=O
- H2O (WATER; mnx:WATER), H2O, charge 0, SMILES [H]O[H]

The same reaction in each source database:
- MetaCyc: 1-heptanal + H2O = hexane + formate + H+
- ModelSEED: H2O + Heptanal = Formate + H+ + Hexane

Names: heptanal decarbonylase; RXN-13286.c
EC numbers: 4.1.99; 4.1.99.-
Source identifiers: MetaCyc RXN-13286, ModelSEED rxn23544
MetaNetX MNXR117996
